Ketones
Homo sapiens, Comparative Toxicogenomics Database, MeSH D007659

Interactions in context:
- [NADP co-treated with DHRS2 protein] affects the metabolism of Ketones (PMID 16685466)
- [Bezafibrate binds to and results in increased activity of PPARA protein] which results in increased abundance of Ketones (PMID 20404010)
- PTGR1 protein results in increased metabolism of Ketones (PMID 25619643)
